Equation: cyanidin 3-O-beta-D-galactoside + UDP-alpha-D-xylose = cyanidin 3-O-[beta-D-xylosyl-(1->2)-beta-D-galactoside] + UDP + H(+)
Left side:
- cyanidin 3-O-beta-D-galactoside [cyanidin 3-O-β-D-galactoside(1−)]: CHEBI:77935; formula C21H19O11, charge -1; SMILES [O-]c1cc([O-])c2cc(O[C@@H]3O[C@H](CO)[C@H](O)[C@H](O)[C@H]3O)c(-c3ccc(O)c(O)c3)[o+]c2c1
- UDP-alpha-D-xylose [UDP-α-D-xylose(2−)]: CHEBI:57632; formula C14H20N2O16P2, charge -2; SMILES O=c1ccn([C@@H]2O[C@H](COP(=O)([O-])OP(=O)([O-])O[C@H]3OC[C@@H](O)[C@H](O)[C@H]3O)[C@@H](O)[C@H]2O)c(=O)[nH]1
Right side:
- cyanidin 3-O-[beta-D-xylosyl-(1->2)-beta-D-galactoside] [cyanidin 3-O-[β-D-xylosyl-(1→2)-β-D-galactoside](1−)]: CHEBI:71516; formula C26H27O15, charge -1; SMILES [O-]c1cc([O-])c2cc(O[C@@H]3O[C@H](CO)[C@H](O)[C@H](O)[C@H]3O[C@@H]3OC[C@@H](O)[C@H](O)[C@H]3O)c(-c3ccc(O)c(O)c3)[o+]c2c1
- UDP [UDP(3−)]: CHEBI:58223; formula C9H11N2O12P2, charge -3; SMILES O=c1ccn([C@@H]2O[C@H](COP(=O)([O-])OP(=O)([O-])[O-])[C@@H](O)[C@H]2O)c(=O)[nH]1
- H(+) [hydron]: CHEBI:15378; formula H, charge 1; SMILES [H+]
Reaction SMILES (left to right): [O-]C1=CC([O-])=C2C=C(O[C@@H]3O[C@H](CO)[C@H](O)[C@H](O)[C@H]3O)C(C3=CC(O)=C(O)C=C3)=[O+]C2=C1.O=C1C=CN([C@@H]2O[C@H](COP(=O)([O-])OP(=O)([O-])O[C@H]3OC[C@@H](O)[C@H](O)[C@H]3O)[C@@H](O)[C@H]2O)C(=O)N1>>[O-]C1=CC2=[O+]C(C3=CC(O)=C(O)C=C3)=C(O[C@@H]3O[C@H](CO)[C@H](O)[C@H](O)[C@H]3O[C@@H]3OC[C@@H](O)[C@H](O)[C@H]3O)C=C2C([O-])=C1.O=C1C=CN([C@@H]2O[C@H](COP(=O)([O-])OP(=O)([O-])[O-])[C@@H](O)[C@H]2O)C(=O)N1.[H+]
Status: approved, chemically balanced.

Enzymes curated in Swiss-Prot (1 proteins, 1 organisms):
- Actinidia chinensis var. chinensis (Chinese soft-hair kiwi): F3GGT1 (A0A2R6QXF8; physiological direction left-to-right; experimental; PMID:21175894)

Literature: PMID:8717136

Enzyme classification: EC 2.4.2.50, cyanidin 3-O-galactoside 2''-O-xylosyltransferase
Cross-references: MetaCyc RXN-13974; KEGG R10257
Rhea entry RHEA:35435.
